Zfp456: innate immunity interactions
Curated in InnateDB. Organism: Mus musculus.

Stat4 interacts with Zfp456 (transcriptional regulation; Zfp456 dna). chromatin immunoprecipitation array, CD4-positive helper T cell, PMID 19710469